A drug

[Properties]
  Formula: C22H23N7O
  Exact mass: 401.1964
  Mol weight: 401.46

[Efficacy]
  Protein modulator

[Diseases]
  Spinal muscular atrophy

[Targets]
  SMN2

[Pathways of the targets]
  Nucleocytoplasmic transport (hsa03013)

[Metabolism]
  Enzyme: FMO1, FMO3, CYP1A1, CYP2J2, CYP3A4, CYP3A7

[Class]
  Metabolizing enzyme substrate
  DG01891  CYP1A1 substrate
  DG02954  CYP2J2 substrate
  DG01633  CYP3A/CYP3A4 substrate
  DG02913  CYP3A4 substrate
  DG03121  CYP3A7 substrate
  DG03306  FMO substrate
  DG03191  FMO1 substrate
  DG02950  FMO3 substrate

The drug described above: Risdiplam (JAN/USAN/INN)
KEGG drug D11406
Also called: Evrysdi (TN)

[Classification]
  Anatomical Therapeutic Chemical (ATC) classification > M MUSCULO-SKELETAL SYSTEM > M09 OTHER DRUGS FOR DISORDERS OF THE MUSCULO-SKELETAL SYSTEM > M09A OTHER DRUGS FOR DISORDERS OF THE MUSCULO-SKELETAL SYSTEM > M09AX Other drugs for disorders of the musculo-skeletal system > M09AX10 Risdiplam
  USP drug classification > Genetic, Enzyme, or Protein Disorder: Replacement, Modifiers, Treatment > Risdiplam
  Therapeutic category of drugs in Japan > 1  Agents affecting nervous system and sensory organs > 11  Agents affecting central nervous system > 119  Miscellaneous > 1190  Miscellaneous
  Drug groups > Metabolizing enzyme substrate > DG01891  CYP1A1 substrate
  Drug groups > Metabolizing enzyme substrate > DG02954  CYP2J2 substrate
  Drug groups > Metabolizing enzyme substrate > DG01633  CYP3A/CYP3A4 substrate > DG02913  CYP3A4 substrate
  Drug groups > Metabolizing enzyme substrate > DG03121  CYP3A7 substrate
  Drug groups > Metabolizing enzyme substrate > DG03306  FMO substrate > DG03191  FMO1 substrate
  Drug groups > Metabolizing enzyme substrate > DG03306  FMO substrate > DG02950  FMO3 substrate
  Target-based classification of drugs > Not elsewhere classified > Genetic information processing > Spliceosome > SMN2
  New drug approvals in the USA [br08319.html] > New molecular entities and new therapeutic biological products
  New drug approvals in Europe [br08329.html] > European public assessment reports (EPAR) authorised medicine
  New drug approvals in Japan [br08318.html] > Drugs with new active ingredients
  New drug approvals in the USA, Europe and Japan [br08328.html] > Approval dates by FDA, EMA and PMDA
  Drug metabolizing enzymes and transporters [br08309.html] > Drug metabolizing enzymes

[Comment]
  Treatment of Spinal muscular atrophy (SMA)
  Therapeutic category: 1190
  ATC code: M09AX10
  Product: D11406<JP/US>

[Cross-references]
  CAS: 1825352-65-5
  PubChem: 384585384
